Organism: Homo sapiens
Source: CollecTRI
Content: signed transcription factor to target gene interactions collected from curated and text-mined resources

Repressed targets (1):
- CLOCK (clock circadian regulator): GOA; PMID 25936801

Transcription factor: PASD1 (PAS domain containing repressor 1)
